Pathway figure: Two facets of receptor tyrosine kinase in cardiovascular calcification—can tyrosine kinase inhibitors benefit cardiovascular system?
Paper: The two facets of receptor tyrosine kinase in cardiovascular calcification—can tyrosine kinase inhibitors benefit cardiovascular system?. Ainun Nizar Masbuchin, et al. Front Cardiovasc Med. 2022;9:986570. PMC9552878, F4
Automatic matches of the figure's words to Homo sapiens gene names (unchecked): FGF21, FGFR1, FGF23, RUNX2, MSX2
Automatic matches of the figure's words to Mus musculus gene names (unchecked): vc, Fgf21, Fgfr1, Fgf23, Runx2, Msx2

Caption: Example of TRK induced by different ligand yields different response in VC – the dual roles of TRK in vascular calcification. FGFR1 activated by FGF21 suppresses the calcification, in part, through the inhibition of p38 MAPK. The p38 MAPK induces the increase of RUNX2 which is considered as master regulator of osteoblast-like differentiation. The decrease of RUNX2 eventually affects the VSMC to osteoblastic-like cell reprogramming leading to calcification suppression (upper panel). In contrast, FGFR1 activated by FGF23 results in different responses. The FGF23-FGFR1 coupling stimulates ERK1/2 which is common activated pathway in promoting calcification. This pathway leads to increase of MSX and OSX which promote osteogenic differentiation (bottom panel).
